N-acetylvaline
Mus musculus, Comparative Toxicogenomics Database, MeSH C055589

Effects on cell and tissue processes:
- [2-chloroethyl ethyl sulfide affects metabolic process] which results in increased abundance of N-acetylvaline, in Plasma (PMID 34534560)
